Targeting the mercapturic acid pathway and vicenin-2 for prevention of prostate cancer
Targeting the mercapturic acid pathway and vicenin-2 for prevention of prostate cancer. Sharad S Singhal, et al. Biochim Biophys Acta. ;1868(1):167-175. PMC5638116, Figure 3

Stress causes activation of Ral to Ral GTP and the formation of LOOH from membrane lipids. This causes dissociation of the RLIP76 (RalBP1)/Hsf1/Hsp90/Tubulin complex, releasing Hsf1 for translocation to the nucleus in a complex with p53. RLIP76 translocates to the cell membrane, where it binds to clathrin adaptors and links its ATPase coupled GS-HNE transport with clathrin-dependent endocytosis. EGF-EGFR or IGF-IGFR complex is endocytosed and, subsequently, downstream kinase regulation is activated leading to p53 and cMyc regulation. LOOH is metabolized to 4HNE by p450, then to GS-HNE by GST. GS-HNE is transported out by RLIP76.

Text mining of the figure suggests these Homo sapiens genes: EGFR, EGF, CDC42, RALBP1, MYC, HSF1, MDM2, MTOR
